Category: Notch
Organism: Homo sapiens
Source: SignaLink pathway

Members (57):
1. ADAM10, ADAM17, APH1A, ARRB1, BHLHE41, CCN3, CDK8, CHUK, CIR1, CNTN1, CNTN6, CTBP1, DAB1, DLL1, DLL3, DLL4, DNER, DTX1, DTX4, EP300, FBXW7, FLT4, GALM, GSK3A, HIF1A, ITCH, JAG1, JAG2, LFNG, LTC4S, MAML2, MAML3, MAPK8, MDK, MFAP2, MFAP5, MFNG, MIB1, MIB2, NCOR2, NCSTN, NEDD4, NEURL1, NOTCH1, NOTCH2, NOTCH3, NOTCH4, NUMB, NUMBL, POFUT1
2. PSEN1, PSEN2, PSENEN, RAB11A, RBPJ, SYNJ2BP, TP53